A compound

Properties
- Formula: C20H23NO12
- Exact mass: 469.1220
- Mol weight: 469.40

The compound described above: Kalbreclasine
KEGG compound C08529

Cross-references
- CAS: 98900-01-7
- PubChem: 10722
- ChEBI: 6101
- KNApSAcK: C00001573
- NIKKAJI: J2.766.275G
